L-tyrosine degradation
Source: HumanCyc, through Pathway Commons. Organism: Homo sapiens.
The pairs below are inferred automatically from reactions and complexes. Any citations are for those, not for the pair itself.

Relations between its molecules:
GSTZ1 catalyses a step that precedes the step catalysed by FAH [PMID 1998338, 2195095, 5027618, 8364576, 9396740, 10373324 and 5 more].
HGD catalyses a step that precedes the step catalysed by GSTZ1 [PMID 8782815, 9396740, 10373324, 10876237, 11327815, 12852784 and 4 more].
HPD catalyses a step that precedes the step catalysed by HGD [PMID 3037254, 5487549, 8782815, 9728330, 10876237, 10942115 and 8 more].
TAT catalyses a step that precedes the step catalysed by HPD [PMID 3037254, 5487549, 6128088, 7999802, 9728330, 10942115 and 7 more].
homogentisate is consumed under control of HGD [PMID 8782815, 10876237, 14678794, 15479158, 32158253].
2-oxoglutarate(2-) is consumed under control of TAT [PMID 1973834, 6128088, 7999802, 16602095, 16640556, 21153519].
4-maleylacetoacetate is consumed under control of GSTZ1 [PMID 9396740, 10373324, 11327815, 12852784, 24637752].
4-fumarylacetoacetate(2-) is consumed under control of FAH [PMID 1998338, 2195095, 5027618, 8364576, 11127930, 16602095].
3-(4-hydroxyphenyl)pyruvate is consumed under control of HPD [PMID 3037254, 5487549, 9728330, 10942115, 16602095, 16706549 and 3 more].
L-tyrosine zwitterion is consumed under control of TAT [PMID 6128088, 7999802, 16602095, 16640556, 21153519].
homogentisate is used to produce 4-maleylacetoacetate [PMID 8782815, 10876237, 15479158, 32158253].
2-oxoglutarate(2-) is used to produce L-glutamate(1-) [PMID 429360, 454616, 754189, 1737786, 1931970, 1973834 and 49 more]; 3-(4-hydroxyphenyl)pyruvate [PMID 1973834, 16602095, 16640556, 21153519].
4-maleylacetoacetate is used to produce 4-fumarylacetoacetate(2-) [PMID 10373324, 11327815, 12852784, 24637752].
4-fumarylacetoacetate(2-) is used to produce acetoacetate, fumarate(2-) [PMID 5027618, 8364576, 11127930, 16602095].
3-(4-hydroxyphenyl)pyruvate is used to produce homogentisate [PMID 5487549, 9728330, 10942115, 16602095, 16706549, 32750420 and 2 more].
L-tyrosine zwitterion is used to produce 3-(4-hydroxyphenyl)pyruvate, L-glutamate(1-) [PMID 16602095, 16640556, 21153519].
FAH controls production of acetoacetate, fumarate(2-) [PMID 1998338, 2195095, 5027618, 8364576, 11127930, 16602095].
GSTZ1 controls production of 4-fumarylacetoacetate(2-) [PMID 9396740, 10373324, 11327815, 12852784, 24637752].
HGD controls production of 4-maleylacetoacetate [PMID 8782815, 10876237, 14678794, 15479158, 32158253].
HPD controls production of homogentisate [PMID 3037254, 5487549, 9728330, 10942115, 16602095, 16706549 and 3 more].
TAT controls production of 3-(4-hydroxyphenyl)pyruvate, L-glutamate(1-) [PMID 1973834, 6128088, 7999802, 16602095, 16640556, 21153519].
2-oxoglutarate(2-) reacts with L-tyrosine zwitterion [PMID 16602095, 16640556, 21153519].

Genes (5): FAH, GSTZ1, HGD, HPD, TAT
Small molecules (9): 2-oxoglutarate(2-); 3-(4-hydroxyphenyl)pyruvate; 4-fumarylacetoacetate(2-); 4-maleylacetoacetate; L-glutamate(1-); L-tyrosine zwitterion; acetoacetate; fumarate(2-); homogentisate